Curated chemical-gene interactions, Comparative Toxicogenomics Database
Organism: Homo sapiens

The compound results in decreased expression of protein:
- LEP (PMID 24014142)

Interactions in context:
- glycylsarcosine inhibits the reaction [SLC15A1 protein results in increased transport of the compound] (PMID 20628632)
- SLC15A1 protein results in increased transport of the compound (PMID 20628632)

Effects on cell and tissue processes:
- the compound affects cholesterol metabolic process (PMID 24014142)

Compound: Lisdexamfetamine Dimesylate (MeSH D000069478)
